Osteoclast
Organism: Rattus norvegicus. WikiPathways WP489.
Classified as: osteoclast; signaling pathway pertinent to development

How the pathway is wired:
- H⁺ leads to OGR1 (Gpr68)
- OGR1 (Gpr68) leads to Osteoclast activation
- IFN-b (Ifnb1) leads to Type 1 interferon receptor (Ifnar1)
- OPG (Tnfrsf11b) inhibits RANK ligand (Tnfsf11)
- RANK ligand (Tnfsf11) leads to RANK (Zcchc2)

Also drawn, without a connecting line: PDGFB; TRPV (Trpv5); Na+/H+ transporter (Slc9a1); H+ ATPase (Atp6v1e1); b3 integrin (Itgb3); Osteopontin (Spp1); Pi; Ca²⁺

Members (14): Tnfrsf11b, Pdgfb, Trpv5, Tnfsf11, Acp5, Ifnb1, Slc9a1, Atp6v1e1, Zcchc2, Ifnar1, Itgb3, Ctsk, Gpr68, Spp1

Compounds: H⁺ (PubChem-compound 1038), Pi (CHEBI:35780), Ca²⁺ (PubChem-compound 271), Na⁺ (HMDB0000588)

Diagram labels: PDGF-BB complex; Osteoclast; Bone